A KEGG ortholog group

Functional classification:
- KEGG Orthology (KO) > Brite Hierarchies > Protein families: genetic information processing > Transcription factors
- Transcription factors > Eukaryotic type > Zinc finger > Cys2His2 others

The ortholog described above: histone H4 transcription factor
KEGG ortholog K25794
Symbol: HINFP

Genes in model organisms:
- Homo sapiens (human): HINFP
- Mus musculus (house mouse): Hinfp
- Drosophila melanogaster (fruit fly): Hinfp
- Caenorhabditis elegans (nematode): hinf-1
- Rattus norvegicus (rat): Hinfp
- Danio rerio (zebrafish): hinfp, zgc:112083

References:
- Sekimata M et al. Involvement of a novel zinc finger protein, MIZF, in transcriptional repression by interacting with a methyl-CpG-binding protein, MBD2. J Biol Chem 276:42632-8 (2001) PMID:11553631
